Pathway figure: Cell Death and Survival Pathways Involving ATM Protein Kinase
Paper: Cell Death and Survival Pathways Involving ATM Protein Kinase. Toshihiko Aki, et al. Genes (Basel). 2021 Oct;12(10):1581. PMC8535589, F1
Possible Homo sapiens genes, matched automatically to the figure's text: FAS, BAX, ATM, GSK3B, ATF6

Caption: Role of ATM in various pathways of apoptosis. Pathways of apoptosis and its regulation by ataxia telangiectasia mutated kinase (ATM). (a) Extrinsic apoptosis and intrinsic apoptosis are two major pathways of apoptosis. In the intrinsic pathway, a panel of mitochondrial intermembrane space (IMS)-resident proteins, such as cytochrome c (cyt c) and Smac/DIABLO (direct IAP binding protein with low pI) [,], are released into the cytoplasm in response to the dysregulation of mitochondrial function, including a loss of mitochondrial outer membrane potential (ΔΦm), an increase in mitochondrial outer membrane permeability (MOMP), or the generation of reactive oxygen species (ROS), through pores in the mitochondrial outer membrane composed of oligomers of bax and bak [,] to activate caspase-9 [,]. Caspase-9 then activates caspase-3 to execute the downstream events of the entire apoptotic process. In contrast to the intrinsic pathway, the extrinsic pathway is initiated by the ligation of so-called death ligands, such as FasL, to cell surface receptors [,,]. Although the ligation of the receptors to death ligands typically results in caspase-8 activation, this caspase also leads to the activation of caspase-3 [,]. The DNA damage response (DDR)-induced activation of ATM results in the subsequent activation of p53 via direct phosphorylation as well as checkpoint kinase 2 (Chk2)-mediated phosphorylation. p53 transactivates bax gene expression, which facilitates the mitochondrial pathway of apoptosis. (b) ER stress-induced unfolded protein response (UPR) also leads to apoptosis. UPR is executed via three pathways: the inositol-requiring enzyme1α (IRE1α), PKR-like ER kinase (PERK), and activating transcription factor6 (ATF6) pathways. c-Jun N-terminus kinase (JNK) and C/EBP homologues protein (CHOP) serve as the mediators of apoptosis. All three of these pathways are regulated by the ER resident chaperon, binding immunoglobulin protein (BiP). ATM facilitates ER stress and subsequent apoptosis through the protein phosphatase 2A (PP2A)/Akt/ glycogen synthase 3β (GSK-3β)-dependent degradation of nascent polypeptide-associated complex α-subunit (αNAC)/ γ-taxilin (γTX). In this case, cytoplasmic ATM serves as a platform for the activation of the PP2A/Akt/GSK-3β axis [].
